Pathway: polypeptide chain elongation
Organism: Bordetella parapertussis (strain 12822 / ATCC BAA-587 / NCTC 13253)

Class: Protein biosynthesis

Member: Elongation factor P, gene efp (BPP2390), UniProt Q7W7W9
  Location: Cytoplasm
  Function: Involved in peptide bond synthesis. Stimulates efficient translation and peptide-bond synthesis on native or reconstituted 70S ribosomes in vitro. Probably functions indirectly by altering the affinity of the ribosome for aminoacyl-tRNA, thus increasing their reactivity as acceptors for peptidyl transferase.
  Evidence for the pathway: by sequence model
